Ortholog: xylan 1,4-beta-xylosidase
KEGG ortholog K01198
Symbol: xynB
EC: 3.2.1.37

## Reactions catalysed
  D-Xylose + 1,4-beta-D-Xylan <=> 1,4-beta-D-Xylan + H2O (R01433)

## Pathways
  Amino sugar and nucleotide sugar metabolism (map00520)
  Metabolic pathways (map01100)

## Functional classification
  Enzymes > 3. Hydrolases > 3.2  Glycosylases > 3.2.1  Glycosidases, i.e. enzymes that hydrolyse O- and S-glycosyl compounds > 3.2.1.37  xylan 1,4-beta-xylosidase

## Genes in model organisms
  Escherichia coli K-12 MG1655: yagH
  Bacillus subtilis subsp. subtilis 168: xynB

## Cross-references
  COG: COG3507
  GO: 0009044
  CAZy: GH43

## References
  Galinier A et al. Phosphorylation of either crh or HPr mediates binding of CcpA to the bacillus subtilis xyn cre and catabolite repression of the xyn operon. J Mol Biol 286:307-14 (1999) PMID:9973552
